Organism: Chlamydia trachomatis serovar L2 (strain ATCC VR-902B / DSM 19102 / 434/Bu)

Member: Glucose-6-phosphate isomerase, gene pgi (CTL0633), UniProt B0B7U7, EC 5.3.1.9
  alpha-D-glucose 6-phosphate = beta-D-fructose 6-phosphate [RHEA:11816]
  Location: Cytoplasm
  Function: Catalyzes the reversible isomerization of glucose-6-phosphate to fructose-6-phosphate.
  Evidence for the pathway: by sequence model
Member: Triosephosphate isomerase, gene tpiA (CTL0582), UniProt B0B7P5, EC 5.3.1.1
  D-glyceraldehyde 3-phosphate = dihydroxyacetone phosphate [RHEA:18585]
  Location: Cytoplasm
  Function: Involved in the gluconeogenesis. Catalyzes stereospecifically the conversion of dihydroxyacetone phosphate (DHAP) to D-glyceraldehyde-3-phosphate (G3P).
  Evidence for the pathway: by sequence model

Pathway: gluconeogenesis (carbohydrate biosynthesis) in Chlamydia trachomatis serovar L2 (strain ATCC VR-902B / DSM 19102 / 434/Bu).
